bestrophin, other
KEGG ortholog K22204
Symbol: BEST

[Genes in model organisms]
- Drosophila melanogaster (fruit fly): Best2, Best3, Best1, Best4
- Caenorhabditis elegans (nematode): best-1, best-2, best-3, best-4, best-5, best-6, C09B9.85, best-7, best-8, best-9, best-10, best-12, best-13, best-14, best-15, best-16, best-17, best-18, best-19, best-20, best-21, best-22, best-23, best-24, best-25, best-26
